CCDC42
Organism: Homo sapiens
Identifier: Q96M95
Protein name: Coiled-coil domain-containing protein 42

Regulation collected from pathway and interaction resources:
Binding partners, no direction known: TSC22D4 [HPRD, SPIKE; PMID 16189514]

Intercellular roles and location: intracellular